Kcnj1 (MGI:MGI:1927248)
GO-CAM causal activity model. Organism: Mus musculus.

Annotated activities:
- Kcnj1 acts causally upstream of or within post-embryonic development [mutant phenotype: PMID 12122007]
- Kcnj1 acts causally upstream of or within renal sodium ion absorption [mutant phenotype: PMID 12122007]
- Kcnj1 acts causally upstream of or within circulatory system development [mutant phenotype: PMID 12122007]
- Kcnj1 acts causally upstream of or within kidney development [mutant phenotype: PMID 12122007]
- Kcnj1 acts causally upstream of or within obsolete regulation of G-protein activated inward rectifier potassium channel activity [mutant phenotype: PMID 12130653]
- Kcnj1 acts causally upstream of or within tissue homeostasis (occurs in metanephros) [mutant phenotype: PMID 12122007]